Variant: ADAMTS13 mutation
KEGG variant 11093v1, Homo sapiens
Type: Loss of function
Gene: ADAMTS13  A disintegrin and metalloproteinase with thrombospondin motifs 13 isoform 1 preproprotein

## Variations
* mutations; OmimVar: 274150

## Networks
* Coagulation cascade (nt06514)

## Diseases
* Thrombotic thrombocytopenic purpura (H00225)

## References
* Tsai HM. Thrombotic thrombocytopenic purpura: a thrombotic disorder caused by ADAMTS13 deficiency. Hematol Oncol Clin North Am 21:609-32, v (2007) PMID:17666281
* Levy GG et al. Mutations in a member of the ADAMTS gene family cause thrombotic thrombocytopenic purpura. Nature 413:488-94 (2001) PMID:11586351
